MNXR206742: reaction in the MetaNetX namespace

Reaction: Prostaglandin J2 + glutathione = S-(PGJ2)-glutathione
Mass and charge balanced.
Compounds:
- Prostaglandin J2 (MNXM1560301; vmhM:C05957), C20H29O4, charge -1, SMILES CCCCC[C@H](O)C=C[C@H]1C(=O)C=C[C@@H]1C/C=C\CCCC(=O)[O-]
- glutathione (MNXM490899; chebi:57925), C10H16N3O6S, charge -1, SMILES [NH3+][C@@H](CCC(=O)N[C@@H](CS)C(=O)NCC(=O)[O-])C(=O)[O-]
- S-(PGJ2)-glutathione (MNXM1560439; vmhM:CE6242), C30H45N3O10S, charge -2, SMILES CCCCC[C@H](O)/C=C/[C@H]1C(=O)CC(SC[C@@H](N=C([O-])CC[C@@H](N)C(=O)O)C(O)=NCC(=O)O)[C@@H]1C/C=C/CCCC(=O)[O-]

The same reaction in each source database:
- VMH RE3533C: Reduced glutathione + Prostaglandin J2 => S-(PGJ2)-glutathione
- VMH RE3533M: Reduced glutathione + Prostaglandin J2 => S-(PGJ2)-glutathione
- VMH RE3533R: Reduced glutathione + Prostaglandin J2 => S-(PGJ2)-glutathione
